MSHA biogenesis protein MshM
KEGG ortholog K12283
Symbol: mshM

Functional classification
- KEGG Orthology (KO) > Brite Hierarchies > Protein families: signaling and cellular processes > Secretion system
- Secretion system > Type II secretion system > MSHA pilus biogenesis protein

Cross-references
- COG: COG3267

References
- Hase CC et al. Genetic characterization of mannose-sensitive hemagglutinin (MSHA)-negative mutants of Vibrio cholerae derived by Tn5 mutagenesis. Gene 150:17-25 (1994) PMID:7959047
